Curated chemical-gene interactions, Comparative Toxicogenomics Database
Organism: Mus musculus

Interactions in context:
- GABRA2 protein affects the susceptibility to the compound (PMID 15850489)
- the compound binds to and results in increased activity of GABRA2 protein mutant form (PMID 20133874)
- GABRG2 protein mutant form binds to the compound (PMID 10880692)

Compound: Ro 15-4513 (MeSH C042957)
